Organism: Homo sapiens

Complexes listed under this subunit:
1. Inward rectifier potassium channel 2 complex: [this subunit] x4 [ComplexPortal, PDB; PMID 14755292; PDB:8qql, PDB:7zdz]

Subunit: KCNJ2